homoglutathione biosynthesis

Organisms with evidence: Synechocystis sp. PCC 6803, Homo sapiens, Lotus japonicus, Rattus norvegicus, Mycolicibacterium smegmatis, Escherichia coli str. K-12 substr. MG1655, Arabidopsis thaliana
Source: MetaCyc

Identifier: PWY-6840
Pathway class: Reductant Biosynthesis
Linked pathways: homoglutathione -> homophytochelatin biosynthesis
Expected taxonomic range: Fabaceae
Expected taxonomic range: Fabaceae

Reactions in order:
1. L-glutamate + L-cysteine + ATP => γ-L-glutamyl-L-cysteine + ADP + phosphate + H+ (EC 6.3.2.2; GLUTCYSLIG-RXN)
   enzyme: glutamate--L-cysteine ligase [Synechocystis sp. PCC 6803], encoded by gshA (P74515); inhibited by buthionine sulfoximine
   enzyme: glutamate--cysteine ligase [Homo sapiens], encoded by GCLC (P48506) + GCLM (P48507); inhibited by buthionine sulfoximine, glutathione, cystamine; located in cytoplasm, cytosol
   enzyme: gamma-glutamylcysteine synthetase [Lotus japonicus], encoded by ECS (Q6XXZ2)
   enzyme: glutamate--cysteine ligase [Rattus norvegicus], encoded by Gclc (P19468) + Gclm (P48508); inhibited by glutathione
   enzyme: glutamate—cysteine ligase [Mycobacterium smegmatis], encoded by egtA (MSMEG_6250); inhibited by buthionine sulfoximine
   enzyme: glutamate—cysteine ligase [Escherichia coli], encoded by gshA (b2688); cofactors: Mg2+; inhibited by glutathione, buthionine sulfoximine (irreversible); located in cytosol
   enzyme: glutamate-cysteine ligase [Arabidopsis thaliana], encoded by GSH1 (At4g23100); activated by cystamine; inhibited by buthionine sulfoximine, glutathione (noncompetitive); located in chloroplast, chloroplast stroma
2. β-alanine + γ-L-glutamyl-L-cysteine + ATP => H+ + phosphate + homoglutathione + ADP (EC 6.3.2.23; HOMOGLUTATHIONE-SYNTHASE-RXN)
   enzyme: homoglutathione synthetase [Lotus japonicus], encoded by hgshs (Q6XPU3)

Genes (9): gshA, GCLC, GCLM, ECS, Gclc, Gclm, egtA, GSH1, hgshs
